erk1/erk2 mapk signaling pathway

Organism: Homo sapiens
Source: BioCarta (as imported by the Pathway Interaction Database) erkpathway

Steps (the source gives no order; links and order are inferred where one step's product is used by another):

Reaction 1: Complex assembly
Equation: NGF [extracellular region] + NGF R (NGFR) → NGF/NGF R
Where:
  NGF/NGF R = complex of NGF, NGF R (NGFR)
Next: step 2

Reaction 2
Equation: SHC/GRB2/SOS-1 → SHC/GRB2/SOS-1 {active}
Catalysed by: NGF/NGF R
Where:
  SHC/GRB2/SOS-1 = complex of GRB2, SHC (SHC1), Sos1
  SHC/GRB2/SOS-1 {active} = complex of GRB2, SHC (SHC1), Sos1
Next: step 4

Reaction 3
Equation: SHC/GRB2/SOS-1 → SHC/GRB2/SOS-1 {active}
Catalysed by: SRC
Next: step 4

Reaction 4
Equation: RAS (HRAS) + guanosine 5`-triphosphate → RAS (HRAS) {active} + nucleoside diphosphate
Catalysed by: SHC/GRB2/SOS-1 {active}
Next: step 5

Reaction 5
Equation: RAF1 → RAF1 {active}
Catalysed by: RAS (HRAS) {active}
Next: step 6

Reaction 6
Equation: MEK2 (MAP2K2) + MEK1 (MAP2K1) → MEK1 (MAP2K1) {active} + MEK2 (MAP2K2) {active}
Catalysed by: RAF1 {active}
Next: step 7, step 9

Reaction 7
Equation: ERK1 (MAPK3) + ERK2 (MAPK1) → ERK1 (MAPK3) {active} + ERK2 (MAPK1) {active}
Takes place in: cytoplasm
Catalysed by: MEK1 (MAP2K1) {active} | MEK2 (MAP2K2) {active}
Inhibited by: PD98059
Next: step 8, step 11, step 10

Reaction 8
Equation: ERK1 (MAPK3) {active} + ERK2 (MAPK1) {active} → ERK1 (MAPK3) + ERK2 (MAPK1)
Takes place in: cytoplasm
Catalysed by: PP2A (PPP2R5D)
Next: step 7, step 9

Reaction 9
Equation: ERK1 (MAPK3) + ERK2 (MAPK1) → ERK1 (MAPK3) {active} + ERK2 (MAPK1) {active}
Takes place in: cytoplasm
Catalysed by: MEK2 (MAP2K2) {active} | MEK1 (MAP2K1) {active}
Inhibited by: U0126
Next: step 8, step 11, step 10

Reaction 10
Equation: ERK1 (MAPK3) {active} + ERK2 (MAPK1) {active} → ERK1 (MAPK3) + ERK2 (MAPK1)
Takes place in: cytoplasm
Catalysed by: PTPRR
Next: step 7, step 9

Reaction 11: Transport
Equation: ERK1 (MAPK3) {active} [cytoplasm] + ERK2 (MAPK1) {active} [cytoplasm] → ERK2 (MAPK1) {active} [nucleus] + ERK1 (MAPK3) {active} [nucleus]
Next: step 12, step 14, step 16, step 18, step 20, step 22, step 24

Reaction 12
Equation: p90RSK (RPS6KA1) → p90RSK (RPS6KA1) {active}
Takes place in: nucleus
Catalysed by: ERK1 (MAPK3) {active} | ERK2 (MAPK1) {active}
Next: step 13

Reaction 13: Gene expression
Activators (+): p90RSK (RPS6KA1) {active} [nucleus]

Reaction 14
Equation: c-MYC → c-MYC {active}
Takes place in: nucleus
Catalysed by: ERK2 (MAPK1) {active} | ERK1 (MAPK3) {active}
Next: step 15

Reaction 15: Gene expression
Activators (+): c-MYC {active} [nucleus]

Reaction 16
Equation: Mnk1 (MKNK1) + MKNK2 → Mnk1 (MKNK1) {active} + MKNK2 {active}
Takes place in: nucleus
Catalysed by: ERK2 (MAPK1) {active} | ERK1 (MAPK3) {active}
Next: step 17

Reaction 17: Gene expression
Activators (+): MKNK2 {active} [nucleus] | Mnk1 (MKNK1) {active} [nucleus]

Reaction 18
Equation: MSK1 (RPS6KA5) → MSK1 (RPS6KA5) {active}
Takes place in: nucleus
Catalysed by: ERK2 (MAPK1) {active} | ERK1 (MAPK3) {active}
Next: step 19

Reaction 19: Gene expression
Activators (+): MSK1 (RPS6KA5) {active} [nucleus]

Reaction 20
Equation: ELK-1 (ELK1) → ELK-1 (ELK1) {active}
Takes place in: nucleus
Catalysed by: ERK1 (MAPK3) {active} | ERK2 (MAPK1) {active}
Next: step 21

Reaction 21: Gene expression
Activators (+): ELK-1 (ELK1) {active} [nucleus]

Reaction 22
Equation: STAT3 → STAT3 {active}
Takes place in: nucleus
Catalysed by: ERK1 (MAPK3) {active} | ERK2 (MAPK1) {active}
Next: step 23

Reaction 23: Gene expression
Activators (+): STAT3 {active} [nucleus]

Reaction 24
Equation: TERT + EST1 → TERT {active} + EST1 {active}
Takes place in: nucleus
Catalysed by: ERK2 (MAPK1) {active} | ERK1 (MAPK3) {active}
Next: step 25

Reaction 25: Gene expression
Activators (+): TERT {active} [nucleus] | EST1 {active} [nucleus]

Participating genes (22): ELK1, GRB2, HRAS, MAP2K1, MAP2K2, MAPK1, MAPK3, MKNK1, MKNK2, MYC, NGF, NGFR, PPP2R5D, PTPRR, RAF1, RPS6KA1, RPS6KA5, SHC1, SOS1, SRC, STAT3, TERT